1,2,3,4,7,8-hexachlorodibenzodioxin
Pusa sibirica, Comparative Toxicogenomics Database, MeSH C078219

1,2,3,4,7,8-hexachlorodibenzodioxin results in increased expression of mRNA:
- AHR (PMID 16111922)
